NO pathway in cardiac myocytes
Modulating NO–GC Pathway in Pulmonary Arterial Hypertension. Anna D’Agostino, et al. Int J Mol Sci. 2024 Jan;25(1). PMC10779316, F3

The NO pathway in cardiac myocytes. A schematic illustration of Ca2+ fluxes during excitation-contraction in ventricular cardiomyocytes. This diagram depicts the most representative protein complexes and intercellular organelles involved in the cardiac excitation-contraction coupling. Efficient systolic contraction and diastolic relaxation is reliant on efficient Ca2+ handling through several processes. Diffusion of Ca2+ into the cytosol through LTCC, L-type Ca2+ channel; Ca2+-induced-Ca2+-release from the ryanodine receptors (RyRs); Sequestration of Ca2+ back in to the sarcoplasmic reticulum via the important Ca2+ pump sarco/endoplasmic reticulum Ca2+ ATPase (SERCA); and Expulsion of Ca2+ from the cell via sodium-calcium exchanger pumps (NCX); PLB, phopholamban; Ca2+, calcium

Candidate Homo sapiens genes, from OCR of the figure and alias matching: NOS1, NANOS1, RYR1, RYR2, RYR3, TLX2, NOS3, NANOS3, PLN, PLB1, ATP2A1, ATP2A2, ATP2A3, AKT1, AKT2, AKT3
